EC 1.5.1.3: dihydrofolate reductase (BRENDA) (part 32 of 34)
Reaction: 5,6,7,8-tetrahydrofolate + NADP+ = 7,8-dihydrofolate + NADPH + H+

Application:
- analysis (development of a survival protein-fragment complementation assay based on dihydrofolate reductase. Proteins of interest are fused to complementary fragments of dihydrofolate reductase. If the proteins of interst interact physically, the dihydrofolate complementary fragments are brought together and fold into the native structure, reconstituting its activity); Mus musculus [Remy 2007]
- analysis (development of a yeast protein fragment complementation assay system using dihydrofolate reductase and application for investigating eukaryotic protein-protein interaction in vivo. Fusion of human oncoprotein Ras and Ras-binding domain of Raf-1 to dihydrofolate reductase as a model and evaluation of interaction between these proteins); Saccharomyces cerevisiae [Shibasaki 2008]
- analysis (heteroduplex tracking assay to detect dihydrofolate redctase L164-mutations in variants representing 1% of the parasites in an individual host); Plasmodium falciparum [Juliano 2008]
- analysis (selectable and amplifiable gene marker for e.g. somatic cell hybridization studies); Mammalia [Hamlin 1990]
- analysis (study of protein dynamics, using a pump-probe method that employs pulsed-laser photothermal heating of a gold nanoparticle (AuNP) to directly excite a local region of the protein structure and transient absorbance to probe the effect on enzyme activity. Activity is accelerated by pulsed-laser excitation when the AuNP is attached close to a network of coupled motions in DHFR. No rate acceleration is observed when the AuNP is attached away from the network with pulsed excitation, or for any attachment site with continuous wave excitation); Escherichia coli [Kozlowski 2021]
- analysis (use of multiple protein structure technique for structure-based drug discovery. Construction of receptor-based pharmacophores using multiple X-ray crystallographic structures. Models incorporate a fair degree of protein flexibility and are highly selective for known inhibitors over drug-like non-inhibitors); Homo sapiens, Pneumocystis carinii [Bowman 2007]
- biotechnology (in vivo screening system to select for functionally active proteins with increased solubility. Fusion of enzyme to green fluorescent protein as reporter for solubility); Plasmodium falciparum [Japrung 2005]
- biotechnology (method for screening combinatorial or other libraries of Plasmodium falciparum enzyme based on affinities of the inhibitors with the enzyme); Plasmodium falciparum [Kamchonwongpaisan 2005]
- biotechnology (method for screening combinatorial or other libraries of enzyme based on affinities of the inhibitors with the enzyme); Homo sapiens [Kamchonwongpaisan 2005]
- drug development (DHFR is a valid drug target); Bacillus anthracis [Bennett 2009]
- drug development (comparison of Danio rerio and human enzyme to evaluate the suitability of the fish enzyme as an assay system for antifolate drug discovery. Structural and kinetic proterties of both enzymes are similar and susceptibilites to known inhibitors are also comparable); Homo sapiens [Kao 2008]
- drug development (comparison of Danio rerio and human enzyme to evaluate the suitability of the fish enzyme as an assay system for antifolate drug discovery. Structural and kinetic proterties of both enzymes are similar and susceptibilities to known inhibitors are also comparable); Danio rerio [Kao 2008]
- drug development (dihydrofolate reductase is a potential drug target for the elimination of Brugia malayi, one of the three causative agents of lymphatic filariasis, a parasitic disease); Brugia malayi [Perez-Abraham 2016]
- drug development (enzyme DHFR is an important drug target); Escherichia coli [Liu 2014]
- drug development (enzyme is identical to enzyme from Bacillus anthracis. Use of enzyme as antimicrobial target for Bacillus anthracis, homology modelling of inhibitors and growth inhibition assays); Bacillus cereus [Joska 2006]
- drug development (enzyme is identical to enzyme from Bacillus cereus. Use of enzyme from Bacillus cereus as antimicrobial target for Bacillus anthracis, homology modelling of inhibitors and growth inhibition assays); Bacillus anthracis [Joska 2006]
- drug development (modeling of 31 pyrimethamine derivatives into the active site of dihydrofolate reductase obtained from crystal structures 1J3I.pdb and 1J3K.pdb. Evaluation of predicted binding modes and key protein-ligand interactions); Plasmodium falciparum [Fogel 2008b]
- drug development (modeling of 32 pyrimethamine derivatives into the active site of dihydrofolate reductase obtained from crystal structure 1J3K.pdb. Evaluation of predicted binding modes and key protein-ligand interactions); Plasmodium falciparum [Fogel 2008a]
- drug development (mtDHFR is an attractive target for the development of anti-tuberculosis drugs); Mycobacterium tuberculosis [Kumar 2010]
- drug development (receptor-based pharmacophore models based on ensembles of protein conformations from molecular dynamics simulations of enzyme in complex with NADPH in both the closed and open conformation of the M20 loop. Optimal models identify enzyme inhibitors over druglike noninhibitors. Model performance improves with increased dynamic sampling); Escherichia coli [Lerner 2007]
- drug development (the enzyme is a possible target for treatment of cryptosporidiosis caused by the organism); Cryptosporidium hominis [Bolstad 2008]
- drug development (the enzyme is a target for antifolate drugs. The parasite develops resistance to several used antifolates via mutations in the active site, e.g. point mutations of residues Ala16, Ile51, Cys59, Ser108 and Ile164, overview); Plasmodium falciparum [Adane 2008]
- drug development (the enzyme is a target for drug development in the treatment of Human African trypanosomiasis (HAT), an infectious disease caused by two distinct subspecies of the protozoan parasite Trypanosoma brucei subsp. gambiense and Trypanosoma brucei subsp. rhodesiense); Trypanosoma brucei [Gibson 2016]
- drug development (the enzyme is a target for drug development since the organism causes the opportunistic infection Pneumocystis pneumonia, a major cause of mortality in acquired immunodeficiency syndrome, AIDS, patients); Pneumocystis carinii [Gangjee 2008d]
- drug development (the enzyme is a target for drug development since the organism causes the opportunistic infection toxoplasmosis, a major cause of mortality in acquired immunodeficiency syndrome, AIDS, patients); Toxoplasma gondii [Gangjee 2008d]
- drug development (the enzyme is a target for inhibitor design, overview); Homo sapiens [Srivastava 2008]
- drug development (the enzyme is an anti-parasitic drug target, e.g. for malaria or human cancers, because rapidly growing cells require folate to produce thymine); Schistosoma mansoni [Serrao 2017]
- drug development (the enzyme represents an attractive target for inhibitor design to disrupt systems that require rapid DNA turnover, e.g. proliferating cancer cells and pathogenic microbes); Escherichia coli [Srinivasan 2015b]
- drug development (the essential enzyme is a target for development of specific inhibitors); [Candida] glabrata [Liu 2009]
- drug development (the essential enzyme is a target for development of specific inhibitors for treatment of the biodefense organism Bacillus anthracis); Bacillus anthracis [Beierlein 2009]
- drug development (the essential enzyme is a target for development of specific inhibitors for treatment of the causative agent in AIDS pneumonia); Pneumocystis carinii, Pneumocystis jirovecii [Cody 2009b]
- drug development (use of multiple protein structure technique for structure-based drug discovery. Construction of receptor-based pharmacophores using multiple X-ray crystallographic structures. Models incorporate a fair degree of protein flexibility and are highly selective for known inhibitors over drug-like non-inhibitors); Homo sapiens, Pneumocystis carinii [Bowman 2007]
- drug development expression of bifunctional dihydrofolate reductase-thymidylate synthase in plasmodium falciparum to assess interaction with antifolates; Plasmodium vivax [ONeil 2007]
- medicine (Double knock-out lines of bifunctional dihydrofolate reductase-thymidylate synthase are unable to infect mice, whereas the virulence of single knock-out lines is similar to wild-type); Trypanosoma brucei [Sienkiewicz 2008]
- medicine (a 19-bp deletion polymorphism is not associated with overall breast cancer risk, although a borderline significant additive interaction between the dihydrofolate reductase genotype and multivitamin use is observed. Multivitamin supplements may place a subgroup of women, i.e., those with the19-bp allele, at elevated risk of developing breast cancer. A dose-dependent relation between dihydrolfolated reductase expression and the 19 bp deletion genotype is observed); Homo sapiens [Xu 2007]
- medicine (amplification of a DHFR gene from field isolate PKNY146CSP collected from Southern Thailand. Aanalysis shows 11 polymorphisms in the DHFR domain of the bifunctional DHFR-TS gene. One polymorphism is a non-synonymous substitution (R34L) that has been reported but not associated with antifolate resistance); Plasmodium knowlesi [Ittarat 2018]
- medicine (analysis of intronic 19-bp deletion polymorphism and two polymorphisms within the 3' untranslated region as candidates for risk of neural tube defect. The 829C>T polymorphism is not found to be variable within the Irish population. The 19-bp intron deletion and the 721A>T polymorphisms are found to be in linkage disequilibrium. The 19-bp intron deletion allele shows a significant protective effect in mothers of neural tube defect cases when present in one or two copies); Homo sapiens [Parle-McDermott 2007]
- medicine (analysis of polymorphisms among 129 isolates from different geographical areas in India. A gradual increase in the frequency of mutant genotypes is observed from north to south, while isolates from the Car-Nicobar islands show only mutant genotypes); Plasmodium vivax [Prajapati 2007]
- medicine (analysis of the impact of the dihydrofolate reductase c.86 + 60_78 insertion/deletion polymorphism on folate and homocysteine concentrations. Among men the polymorphism is not signficantly associated with serum or red blood cell folate concentrations, or with homocysteine concentrations. Among women the polymorphis mexplains 2% of the variation in red blood cell folate levels and 5% of the variation in serum folate levels, but does not appear to have an independent effect on homocysteine); Homo sapiens [Stanislawska-Sachadyn 2008]
- medicine (biomarker, key target in chemotherapy); Lactobacillus leichmannii [Rao 1999]
- medicine (c-Myc oncoprotein protein level is elevated in cervical intraepithelial neoplasia 1, cervical intraepithelial neoplasia 2, cervical intraepithelial neoplasia 3 biopsies. Concomitantly, dihydrofolate reductase gene amplification is detected. The degrees of dihydrofolate reductase gene amplification and of c-Myc protein levels are a measure of the progressive degree of the lesion); Homo sapiens [Guijon 2007]
- medicine (drug target); Leishmania major [Arrebola 1994]
- medicine (enzyme is a target of several anti-folate inhibitory drugs to combat bacteria, protozoa and cancer); Gallus gallus, Escherichia coli, Homo sapiens, Sus scrofa, Bos taurus, Lacticaseibacillus casei, Enterococcus faecium, Candida albicans, Neisseria gonorrhoeae, Mycolicibacterium phlei, Cricetulus griseus, Plasmodium vivax [Roth 1983, Roth 1986, Baccanari 1989, Baccanari 1984, Al-Rubeai 1986, Rood 1980, Fan 1997, Tahar 2001]
- medicine (identification of synonymous and non-synonymous single nucleotide polymorphisms in the Plasmodium vivax dihydrolfolate reductase gene isolated from patients from Colombia, India, Indonesia, Papua New Guinea, Sri Lanka, thailand, and Vanuatu. The double mutant 58R/117N allele has evolved from several origins, because the 58R is encoded by at least 3 different codons. The triple 58R/61M/117T and quadruple 57L/61M/117T/173F, 57I/58R/61M/117T and 57L/58R/61M/117T mutant alleles had at least three independent origins in Thailand, Indonesia, and Papua New Guinea/Vanuatu); Plasmodium vivax [Hawkins 2008]
- medicine (in 451 blood samples from Plasmodium vivax cases in Sri Lanka, 68.9% showed dihydrofolate reductase wild-type haplotype. The double mutant F57L/S58R haplotype was the most frequently observed mutant with 24.4%, while the triple mutant F57L/S58R/S117N was only identified once. A significantly higher frequency of mutant haplotypes is observed in the Northern districts); Plasmodium vivax [Schousboe 2007]
- medicine (in a total of 92 Plasmodium falsiparum-infected blood samples from children in Mozambique, the frequency of the sulphadoxine/pyrimethamine resistance-associated dihydrofolate reductase triple mutants 51I/59R/108N and of dihydrofolate reductase /dihydropteroate synthetase quintuple mutants 51I/59R/108N + 437G/540E was 93% and 47%, respectively. However, no dihydrolfolate reductase 164L mutants were detected); Plasmodium falciparum [Fernandes 2007]
- medicine (in clinical samples, a worse outcome is associated with increased levels of dihydrofolate reductase and C-MYC at diagnosis in osteosarcoma patients treated with a methotrexate-based protocol and of C-MYC in patients treated with a standard four-drug regimen. The assessment of C-MYC and dihydrolfolate reductase at diagnosis, together with that of other known prognostic markers, can be considered for an early identification of subgroups of OS patients with higher risk of adverse outcome); Homo sapiens [Scionti 2008]
- medicine (in parasites isolated from Sudanese patients treated with sulphadoxine/pyrimethamine or sulphadoxine/pyrimethamine plus chloroquine, mutations have been detected in dihydrofolate reductase at N51I, S108N, and C59R, plus mutations in dihydropteroate synthetase. There is no significant correlation between multiplicity of mutation and response to sulphadoxine/pyrimethamine); Plasmodium falciparum [A-Elbasit 2007]
- medicine (knock-down of dihydrofolate reductase or heart and neural crest derivatives expressed transcript HAND2 in fertilized eggs causes cardiac malformation. Expression of HAND2 is reduced in dihydrofolate reductase knock-down embryos. Microinjection of HAND2 mRNA into fertilized eggs can induce HAND2 overexpression which rescues the cardiac malformation phenotypes of dihydrofolate knock-down embryos); Danio rerio [Sun 2007]
- medicine (potentially target for the discovery of novel insecticides and anthelminthics); Heliothis virescens [Walker 2000]
- medicine (renal ischemia-reperfusion decreases dihydrofolate reductase mRNA and protein levels, both of which are restored by angiotensin-converting enzyme inhibitor or angiotensin II receptor blocker, whereas GTP-cyclohydrolase 1 expression is unaltered. Renal ischemia-reperfusion suppresses endothelial nitric oxide synthase dimer while enhancing the monomer and augments inducible nitric oxide synthase mRNA, total inducible nitric oxide synthase protein and monomer, which are attenuated by angiotensin-converting enzyme inhibitor or angiotensin II receptor blocker); Rattus norvegicus [Seujange 2008]
- medicine (screening for the 19-bp deletion and the 9-bp repeat in dihydrolfolate reductase gene of 121 mothers of a spina bifida affected child, 109 spina bifida patients, 292 control women and 234 pediatric controls. The 19-bp del/del genotype is not associated with spina bifida risk in mothers and children and both the WT/del and the del/del genotype do not aVect expression relative to the WT/WT genotype. The 9-bp repeat is not associated with spina bifida risk in mothers and children. Expression of the 6/6 allele is 73% increased compared to the 3/3 allele, although not significantly); Homo sapiens [van der Linden 2007]
- medicine (sequence analysis of enzyme isolated from strains in different regions of India. Prevalence of double enzyme mutants and some with triple mutants in isolates from mainland, presence of qudruple mutants in isolates from Car Nicobar Island. Association between the degree of malaria transmission and the number of enzyme mutations); Plasmodium falciparum [Ahmed 2006]
- medicine (significantly reduced inflammatory responses and mortality are observed in zebrafish infected with Staphylococcus aureus pre-incubated with grape seed extract. Grape seed extract might serve as an effective natural alternative for the control of food poisoning caused by Staphylococcus aureus with proper safety measure); Staphylococcus aureus [Kao 2010]
- medicine (study on Plasmodium falciparum isolates from 118 children in Cote d'Ivoire. 39.5% are highly resistant to pyrimethamine, with IC50 values above 2000 nM. 39% of the isolates have mutant dihydrofolate reductase and 94% mutant dihydropteroate synthetase genes, and mutant dihydrofolate reductase is associated with resistance to pyrimethamine in vivo and in vitro); Plasmodium falciparum [Djaman 2007]
- medicine (study on prevalence and frequency of dihydrofolate reductase and dihydropteroate synthetase mutations associated with sulfadoxine-pyrimethamine resistance at surveillance sites in Southern Mozambique. Frequency of dihydrofolate triple mutation increased from 0.26 in 1999 to 0.96 in 2003, remaining high in 2004. Parasites with both dihydrofolate reductase triple mutation and dihydropteroate synthetase double mutations had increased in 2001, but decreased by 2004. The peaking of sulfadoxine-pyrimethamine resistance markers in 2001 coincided with a sulfadoxine-pyrimethamine resistant malaria epidemic in neighboring regions); Plasmodium falciparum [Raman 2008]
- medicine (study on the association between the clinical and parasitological response to sulfadoxinepyrimethamine and allelic combinations of dihydrofolate reductase and dihydropteroate synthase genes. Determination of dihydrofolate reductase and dihydropteroate synthase genotypes is of limited value to predict the treatment outcome in individual patients, mostly due to few treatment failures and few wild-type haplotypes. The majority of clinical isolates is characterized as quadruple, i.e. 196 isolates with mutations N51I-C59R-S108N in dihydrofolate reductase and A437G dihydropteroate synthase, or triple mutants, i.e. 97 isolates with mutations N51I-C59R-S108N in dihydrofolate reductase and wild-type dihydropteroate synthase, or S108N + N51I or C59R in dihydrofolate reductase and A437G in dihydropteroate synthase. Wild-type, single mutation, and double mutation were observed in 29, 20, and 13 parasites, respectively); Plasmodium falciparum [Tahar 2007]
- medicine (study on the association of polymorphisms in dihydrofolate reductase gene and treatment response in children with acute lymphoblastic leukemia. Lower event-free survival is associated with homozygosity for the allele A-317 and C-1610, and with the haplotype *1, and mRNA analysis shows higher dihydrofolate reductase levels for haplotype *1 carriers); Homo sapiens [Dulucq 2008]
- medicine (study on the effect of co-trimoxazole prophylaxis on Plasmodium falciparum antifolate resistance development among HIV-infected persons. Mutation I164L is not associated with high-level sulfadoxine-pyrimethamine resistance or poor outcome among adults living where malaria is highly endemic); Plasmodium falciparum [Hamel 2008]
- medicine (the naturally occurring single nucleotide polymorhism C829T, near the miR-24 binding site in the 3' UTR of human dihydrofolate reductase leads to a decrease in microRNA binding, which in turn leads to overexpression of its target and results in resistance to methotrexate); Homo sapiens [Mishra 2007]
- medicine (the prevalence of dihydrofolate reductase 19-bp deletion polymorphism and of the methylenetetrahydrofolate reductase C677T polymorphism is similar in cancer patients with and without thrombosis. The frequency of factor V Leiden polymorphism is significantly higher in cancer patients with thrombosis. Thus routine screening for dihydrofolate reductase 19-bp deletion polymorphism is not suggested); Homo sapiens [Eroglu 2008]
- medicine target for therapy of acute lymphoblastic leukemia; Homo sapiens [Leclerc 2010]
- synthesis (application of HEK-293 cells as an alternative host cell line for stable expression of therapeutic glycoproteins. DHFR-deficient cells are generated by disrupting both DHFR and DHFR1 in HEK-293E cells and an expression vector containing DHFR and monoclonal antibody gene is transfected into the disruption mutant. A stable high-producing recombinant HEK293 cell line can be established using DHFR/methotrexate-mediated gene amplification); Homo sapiens [Lee 2021]

References:
[Hamlin 1990] Hamlin, J.L.; Ma, C. The mammalian dihydrofolate reductase locus (1990), Biochim. Biophys. Acta, 1087, 107-125.
[Roth 1983] Roth, B.; Bliss, E.; Beddell, C.R. Inhibitors of dihydrofolate reductase (1983), Top. Mol. Struct. Biol., 3, 363-393.
[Roth 1986] Roth, B. Design of dihydrofolate reductase inhibitors from X-ray crystal structures (1986), Fed. Proc., 45, 2765-2772.
[Baccanari 1989] Baccanari, D.P.; Tansik, R.L.; Joyner, S.S.; Fling, M.E.; Smith, P.L. Characterization of Candida albicans dihydrofolate reductase (1989), J. Biol. Chem., 264, 1100-1107.
[Baccanari 1984] Baccanari, D.P.; Tansik, R.L.; Paterson, S.J.; Stone, D. Characterization and amino acid sequence of Neisseria gonorrhoeae dihydrofolate reductase (1984), J. Biol. Chem., 259, 12291-12298.
[Al-Rubeai 1986] Al-Rubeai, M.; Dale, J.W. Purification and characterization of dihydrofolate reductase from Mycobacterium phlei (1986), Biochem. J., 235, 301-303.
[Rood 1980] Rood, J.I.; Laird, A.J.; Williams, J.W. Cloning of the Escherichia coli K-12 dihydrofolate reductase gene following mu-mediated transposition (1980), Gene, 8, 255-265.
[Fan 1997] Fan, Y.X.; Wang, B.; Jing, G.Z. Soluble expression in Escherichia coli, one-step purification, and characterization of Chinese hamster dihydrofolate reductase (1997), Protein Expr. Purif., 9, 246-252.
[Rao 1999] Rao, K.N.; Venkatachalam, S.R. Dihydrofolate reductase and cell growth activity inhibition by the beta-carboline-benzoquinolizidine plant alkaloid deoxytubulosine from Alangium lamarckii: its potential as an antimicrobial and anticancer agent (1999), Bioorg. Med. Chem., 7, 1105-1110.
[Tahar 2001] Tahar, R.; de Pecoulas, P.E.; Basco, L.K.; Chiadmi, M.; Mazabraud, A. Kinetic properties of dihydrofolate reductase from wild-type and mutant Plasmodium vivax expressed in Escherichia coli (2001), Mol. Biochem. Parasitol., 113, 241-249.
[Walker 2000] Walker, V.K.; Tyshenko, M.G.; Kuiper, M.J.; Dargar, R.V.; Yuhas, D.A.; Cruickshank, P.A.; Chaguturu, R. Tobacco budworm dihydrofolate reductase is a promising target for insecticide discovery (2000), Eur. J. Biochem., 267, 394-402.
[Arrebola 1994] Arrebola, R.; Olmo, A.; Reche, P.; Garvey, E.P.; Santi, D.V.; Ruiz-Perez, L.M.; Gonzalez-Pacanowska, D. Isolation and characterization of a mutant dihydrofolate reductase-thymidylate synthase from methotrexate-resistant Leishmania cells (1994), J. Biol. Chem., 269, 10590-10596.
[Kamchonwongpaisan 2005] Kamchonwongpaisan, S.; Vanichtanankul, J.; Tarnchompoo, B.; Yuvaniyama, J.; Taweechai, S.; Yuthavong, Y. Stoichiometric selection of tight-binding inhibitors by wild-type and mutant forms of malarial (Plasmodium falciparum) dihydrofolate reductase (2005), Anal. Chem., 77, 1222-1227.
[Djaman 2007] Djaman, J.A.; Mazabraud, A.; Basco, L. Sulfadoxine-pyrimethamine susceptibilities and analysis of the dihydrofolate reductase and dihydropteroate synthase of Plasmodium falciparum isolates from Cote d'Ivoire (2007), Ann. Trop. Med. Parasitol., 101, 103-112.
[Ahmed 2006] Ahmed, A.; Das, M.K.; Dev, V.; Saifi, M.A.; Wajihullah, M.A.; Sharma, Y.D. Quadruple mutations in dihydrofolate reductase of Plasmodium falciparum isolates from Car Nicobar Island, India (2006), Antimicrob. Agents Chemother., 50, 1546-1549.
[Joska 2006] Joska, T.M.; Anderson, A.C. Structure-activity relationships of Bacillus cereus and Bacillus anthracis dihydrofolate reductase: toward the identification of new potent drug leads (2006), Antimicrob. Agents Chemother., 50, 3435-3443.
[Japrung 2005] Japrung, D.; Chusacultanachai, S.; Yuvaniyama, J.; Wilairat, P.; Yuthavong, Y. A simple dual selection for functionally active mutants of Plasmodium falciparum dihydrofolate reductase with improved solubility (2005), Protein Eng. Des. Sel., 18, 457-464.
[Tahar 2007] Tahar, R.; Basco, L.K. Molecular epidemiology of malaria in Cameroon. XXVII. Clinical and parasitological response to sulfadoxine-pyrimethamine treatment and Plasmodium falciparum dihydrofolate reductase and dihydropteroate synthase alleles in Cameroonian children (2007), Acta Trop., 103, 81-89.
[Xu 2007] Xu, X.; Gammon, M.D.; Wetmur, J.G.; Rao, M.; Gaudet, M.M.; Teitelbaum, S.L.; Britton, J.A.; Neugut, A.I.; Santella, R.M.; Chen, J. A functional 19-base pair deletion polymorphism of dihydrofolate reductase (DHFR) and risk of breast cancer in multivitamin users (2007), Am. J. Clin. Nutr., 85, 1098-1102.
[Parle-McDermott 2007] Parle-McDermott, A.; Pangilinan, F.; Mills, J.L.; Kirke, P.N.; Gibney, E.R.; Troendle, J.; OLeary, V.B.; Molloy, A.M.; Conley, M.; Scott, J.M.; Brody, L.C. The 19-bp deletion polymorphism in intron-1 of dihydrofolate reductase (DHFR) may decrease rather than increase risk for Spina bifida in the Irish population (2007), Am. J. Med. Genet. A, 143A, 1174-1180.
[Seujange 2008] Seujange, Y.; Eiam-Ong, S.; Tirawatnapong, T.; Eiam-Ong, S. Role of angiotensin II on dihydrofolate reductase, GTP-cyclohydrolase 1 and nitric oxide synthase expressions in renal ischemia-reperfusion (2008), Am. J. Nephrol., 28, 692-700.
[Raman 2008] Raman, J.; Sharp, B.; Kleinschmidt, I.; Roper, C.; Streat, E.; Kelly, V.; Barnes, K.I. Differential effect of regional drug pressure on dihydrofolate reductase and dihydropteroate synthetase mutations in southern Mozambique (2008), Am. J. Trop. Med. Hyg., 78, 256-261.
[Juliano 2008] Juliano, J.J.; Trottman, P.; Mwapasa, V.; Meshnick, S.R. Detection of the dihydrofolate reductase-164L mutation in Plasmodium falciparum infections from Malawi by heteroduplex tracking assay (2008), Am. J. Trop. Med. Hyg., 78, 892-894.
[Eroglu 2008] Eroglu, A.; Egin, Y.; Cam, R.; Akar, N. The 19-bp deletion of dihydrofolate reductase (DHFR), methylenetetrahydrofolate reductase (MTHFR) C677T, Factor V Leiden, prothrombin G20210A polymorphisms in cancer patients with and without thrombosis (2008), Ann. Hematol., 88, 73-76.
[Scionti 2008] Scionti, I.; Michelacci, F.; Pasello, M.; Hattinger, C.M.; Alberghini, M.; Manara, M.C.; Bacci, G.; Ferrari, S.; Scotlandi, K.; Picci, P.; Serra, M. Clinical impact of the methotrexate resistance-associated genes C-MYC and dihydrofolate reductase (DHFR) in high-grade osteosarcoma (2008), Ann. Oncol., 19, 1500-1508.
[Shibasaki 2008] Shibasaki, S.; Sakata, K.; Ishii, J.; Kondo, A.; Ueda, M. Development of a yeast protein fragment complementation assay (PCA) system using dihydrofolate reductase (DHFR) with specific additives (2008), Appl. Microbiol. Biotechnol., 80, 735-743.
[Dulucq 2008] Dulucq, S.; St-Onge, G.; Gagne, V.; Ansari, M.; Sinnett, D.; Labuda, D.; Moghrabi, A.; Krajinovic, M. DNA variants in the dihydrofolate reductase gene and outcome in childhood ALL (2008), Blood, 111, 3692-3700.
[Sun 2007] Sun, S.; Gui, Y.; Wang, Y.; Qian, L.; Jiang, Q.; Liu, D.; Song, H. Effect of dihydrofolate reductase gene knock-down on the expression of heart and neural crest derivatives expressed transcript 2 in zebrafish cardiac development (2007), Chin. Med. J., 120, 1166-1171.
[Prajapati 2007] Prajapati, S.K.; Joshi, H.; Valecha, N.; Reetha, A.M.; Eapen, A.; Kumar, A.; Das, M.K.; Yadav, R.S.; Rizvi, M.A.; Dash, A.P. Allelic polymorphism in the Plasmodium vivax dihydrofolate reductase gene among Indian field isolates (2007), Clin. Microbiol. Infect., 13, 331-334.
[Kao 2008] Kao, T.T.; Wang, K.C.; Chang, W.N.; Lin, C.Y.; Chen, B.H.; Wu, H.L.; Shi, G.Y.; Tsai, J.N.; Fu, T.F. Characterization and comparative studies of zebrafish and human recombinant dihydrofolate reductases-inhibition by folic acid and polyphenols (2008), Drug Metab. Dispos., 36, 508-516.
[Stanislawska-Sachadyn 2008] Stanislawska-Sachadyn, A.; Brown, K.S.; Mitchell, L.E.; Woodside, J.V.; Young, I.S.; Scott, J.M.; Murray, L.; Boreham, C.A.; McNulty, H.; Strain, J.J.; Whitehead, A.S. An insertion/deletion polymorphism of the dihydrofolate reductase (DHFR) gene is associated with serum and red blood cell folate concentrations in women (2008), Hum. Genet., 123, 289-295.
[Bowman 2007] Bowman, A.L.; Lerner, M.G.; Carlson, H.A. Protein flexibility and species specificity in structure-based drug discovery: dihydrofolate reductase as a test system (2007), J. Am. Chem. Soc., 129, 3634-3640.
[Lerner 2007] Lerner, M.G.; Bowman, A.L.; Carlson, H.A. Incorporating dynamics in E. coli dihydrofolate reductase enhances structure-based drug discovery (2007), J. Chem. Inf. Model., 47, 2358-2365.
[Fogel 2008a] Fogel, G.B.; Cheung, M.; Pittman, E.; Hecht, D. Modeling the inhibition of quadruple mutant Plasmodium falciparum dihydrofolate reductase by pyrimethamine derivatives (2008), J. Comput. Aided Mol. Des., 22, 29-38.
[ONeil 2007] ONeil, M.T.; Korsinczky, M.L.; Gresty, K.J.; Auliff, A.; Cheng, Q. A novel Plasmodium falciparum expression system for assessing antifolate resistance caused by mutant P. vivax dihydrofolate reductase-thymidylate synthase (2007), J. Infect. Dis., 196, 467-474.
[Guijon 2007] Guijon, F.B.; Greulich-Bode, K.; Paraskevas, M.; Baker, P.; Mai, S. Premalignant cervical lesions are characterized by dihydrofolate reductase gene amplification and c-Myc overexpression: possible biomarkers (2007), J. Low. Genit. Tract. Dis., 11, 265-272.
[Fogel 2008b] Fogel, G.B.; Cheung, M.; Pittman, E.; Hecht, D. In silico screening against wild-type and mutant Plasmodium falciparum dihydrofolate reductase (2008), J. Mol. Graph. Model., 26, 1145-1152.
[A-Elbasit 2007] A-Elbasit, I.E.; Alifrangis, M.; Khalil, I.F.; Bygbjerg, I.C.; Masuadi, E.M.; Elbashir, M.I.; Giha, H.A. The implication of dihydrofolate reductase and dihydropteroate synthetase gene mutations in modification of Plasmodium falciparum characteristics (2007), Malar. J., 6, 108.
[Schousboe 2007] Schousboe, M.L.; Rajakaruna, R.S.; Salanti, A.; Hapuarachchi, H.C.; Galappaththy, G.N.; Bygbjerg, I.C.; Amerasinghe, P.H.; Konradsen, F.; Alifrangis, M. Island-wide diversity in single nucleotide polymorphisms of the Plasmodium vivax dihydrofolate reductase and dihydropteroate synthetase genes in Sri Lanka (2007), Malar. J., 6, 28.
[Fernandes 2007] Fernandes, N.; Figueiredo, P.; do Rosario, V.E.; Cravo, P. Analysis of sulphadoxine/pyrimethamine resistance-conferring mutations of Plasmodium falciparum from Mozambique reveals the absence of the dihydrofolate reductase 164L mutant (2007), Malar. J., 6, 35.
[Hawkins 2008] Hawkins, V.N.; Auliff, A.; Prajapati, S.K.; Rungsihirunrat, K.; Hapuarachchi, H.C.; Maestre, A.; ONeil, M.T.; Cheng, Q.; Joshi, H.; Na-Bangchang, K.; Sibley, C.H. Multiple origins of resistance-conferring mutations in Plasmodium vivax dihydrofolate reductase (2008), Malar. J., 7, 72.
[van der Linden 2007] van der Linden, I.J.; Nguyen, U.; Heil, S.G.; Franke, B.; Vloet, S.; Gellekink, H.; den Heijer, M.; Blom, H.J. Variation and expression of dihydrofolate reductase (DHFR) in relation to spina bifida (2007), Mol. Genet. Metab., 91, 98-103.
[Sienkiewicz 2008] Sienkiewicz, N.; Jaros?awski, S.; Wyllie, S.; Fairlamb, A.H. Chemical and genetic validation of dihydrofolate reductase-thymidylate synthase as a drug target in African trypanosomes (2008), Mol. Microbiol., 69, 520-533.
[Remy 2007] Remy, I.; Campbell-Valois, F.X.; Michnick, S.W. Detection of protein-protein interactions using a simple survival protein-fragment complementation assay based on the enzyme dihydrofolate reductase (2007), Nat. Protoc., 2, 2120-2125.
[Mishra 2007] Mishra, P.J.; Humeniuk, R.; Mishra, P.J.; Longo-Sorbello, G.S.; Banerjee, D.; Bertino, J.R. A miR-24 microRNA binding-site polymorphism in dihydrofolate reductase gene leads to methotrexate resistance (2007), Proc. Natl. Acad. Sci. USA, 104, 13513-13518.
[Hamel 2008] Hamel, M.J.; Poe, A.; Bloland, P.; McCollum, A.; Zhou, Z.; Shi, Y.P.; Ouma, P.; Otieno, K.; Vulule, J.; Escalante, A.; Udhayakumar, V.; Slutsker, L. Dihydrofolate reductase I164L mutations in Plasmodium falciparum isolates: clinical outcome of 14 Kenyan adults infected with parasites harbouring the I164L mutation (2008), Trans. R. Soc. Trop. Med. Hyg., 102, 338-345.
[Cody 2009b] Cody, V.; Pace, J.; Makin, J.; Piraino, J.; Queener, S.F.; Rosowsky, A. Correlations of inhibitor kinetics for Pneumocystis jirovecii and human dihydrofolate reductase with structural data for human active site mutant enzyme complexes (dagger) (double dagger) (2009), Biochemistry, 48, 1702-1711.
[Beierlein 2009] Beierlein, J.M.; Deshmukh, L.; Frey, K.M.; Vinogradova, O.; Anderson, A.C. The solution structure of Bacillus anthracis dihydrofolate reductase yields insight into the analysis of structure-activity relationships for novel inhibitors (2009), Biochemistry, 48, 4100-4108.
[Srivastava 2008] Srivastava, V.; Kumar, A.; Mishra, B.N.; Siddiqi, M.I. Molecular docking studies on DMDP derivatives as human DHFR inhibitors (2008), Bioinformation, 3, 180-188.
[Liu 2009] Liu, J.; Bolstad, D.B.; Smith, A.E.; Priestley, N.D.; Wright, D.L.; Anderson, A.C. Probing the active site of Candida glabrata dihydrofolate reductase with high resolution crystal structures and the synthesis of new inhibitors (2009), Chem. Biol. Drug Des., 73, 62-74.
[Adane 2008] Adane, L.; Bharatam, P.V. Modelling and informatics in the analysis of P. falciparum DHFR enzyme inhibitors (2008), Curr. Med. Chem., 15, 1552-1569.
[Gangjee 2008d] Gangjee, A.; Adair, O.O.; Pagley, M.; Queener, S.F. N9-substituted 2,4-diaminoquinazolines: synthesis and biological evaluation of lipophilic inhibitors of Pneumocystis carinii and Toxoplasma gondii dihydrofolate reductase (2008), J. Med. Chem., 51, 6195-6200.
[Bolstad 2008] Bolstad, D.B.; Bolstad, E.S.; Frey, K.M.; Wright, D.L.; Anderson, A.C. Structure-based approach to the development of potent and selective inhibitors of dihydrofolate reductase from Cryptosporidium (2008), J. Med. Chem., 51, 6839-6852.
[Bennett 2009] Bennett, B.C.; Wan, Q.; Ahmad, M.F.; Langan, P.; Dealwis, C.G. X-ray structure of the ternary MTX-NADPH complex of the anthrax dihydrofolate reductase: a pharmacophore for dual-site inhibitor design (2009), J. Struct. Biol., 166, 162-171.
[Leclerc 2010] Leclerc, G.J.; Mou, C.; Leclerc, G.M.; Mian, A.M.; Barredo, J.C. Histone deacetylase inhibitors induce FPGS mRNA expression and intracellular accumulation of long-chain methotrexate polyglutamates in childhood acute lymphoblastic leukemia: implications for combination therapy (2010), Leukemia, 24, 552-562.
[Kumar 2010] Kumar, M.; Vijayakrishnan, R.; Subba Rao, G. In silico structure-based design of a novel class of potent and selective small peptide inhibitor of Mycobacterium tuberculosis dihydrofolate reductase, a potential target for anti-TB drug discovery (2010), Mol. Divers., 14, 5955-60.
[Kao 2010] Kao, T.T.; Tu, H.C.; Chang, W.N.; Chen, B.H.; Shi, Y.Y.; Chang, T.C.; Fu, T.F. Grape seed extract inhibits the growth and pathogenicity of Staphylococcus aureus by interfering with dihydrofolate reductase activity and folate-mediated one-carbon metabolism (2010), Int. J. Food Microbiol., 141, 17-27.
[Serrao 2017] Serrao, V.; Romanello, L.; Cassago, A.; de Souza, J.; Cheleski, J.; DeMarco, R.; Brandao-Neto, J.; Pereira, H. Structure and kinetics assays of recombinant Schistosoma mansoni dihydrofolate reductase (2017), Acta Trop., 170, 190-196 .
[Srinivasan 2015b] Srinivasan, B.; Skolnick, J. Insights into the slow-onset tight-binding inhibition of Escherichia coli dihydrofolate reductase detailed mechanistic characterization of pyrrolo [3,2-f] quinazoline-1,3-diamine and its derivatives as novel tight-binding inhibitors (2015), FEBS J., 282, 1922-1938 .
[Gibson 2016] Gibson, M.W.; Dewar, S.; Ong, H.B.; Sienkiewicz, N.; Fairlamb, A.H. Trypanosoma brucei DHFR-TS revisited characterisation of a bifunctional and highly unstable recombinant dihydrofolate reductase-thymidylate synthase (2016), PLoS Negl. Trop. Dis., 10, e0004714 .
[Liu 2014] Liu, C.T.; Francis, K.; Layfield, J.P.; Huang, X.; Hammes-Schiffer, S.; Kohen, A.; Benkovic, S.J. Escherichia coli dihydrofolate reductase catalyzed proton and hydride transfers temporal order and the roles of Asp27 and Tyr100 (2014), Proc. Natl. Acad. Sci. USA, 111, 18231-18236 .
[Perez-Abraham 2016] Perez-Abraham, R.; Sanchez, K.; Alfonso, M.; Gubler, U.; Siekierka, J.; Goodey, N. Expression, purification and enzymatic characterization of Brugia malayi dihydrofolate reductase (2016), Protein Expr. Purif., 128, 81-85 .
[Lee 2021] Lee, S.Y.; Baek, M.; Lee, G.M. Comprehensive characterization of dihydrofolate reductase-mediated gene amplification for the establishment of recombinant human embryonic kidney 293 cells producing monoclonal antibodies (2021), Biotechnol. J., 16, e2000351 .
[Ittarat 2018] Ittarat, W.; Pornthanakasem, W.; Mungthin, M.; Suwandittakul, N.; Leelayoova, S.; Tarnchompoo, B.; Yuthavong, Y.; Kongkasuriyachai, D.; Leartsakulpanich, U. Characterization of Plasmodium knowlesi dihydrofolate reductase-thymidylate synthase and sensitivity to antifolates (2018), Parasitol. Int., 67, 787-792 .
[Kozlowski 2021] Kozlowski, R.; Zhao, J.; Dyer, R.B. Acceleration of catalysis in dihydrofolate reductase by transient, site-specific photothermal excitation (2021), Proc. Natl. Acad. Sci. USA, 118, e2014592118 .